N-(oxo-5,6-dihydrophenanthridin-2-yl)-N,N-dimethylacetamide hydrochloride (part 4 of 4)
Homo sapiens, Comparative Toxicogenomics Database, MeSH C434926

- N-(oxo-5,6-dihydrophenanthridin-2-yl)-N,N-dimethylacetamide hydrochloride results in increased positive regulation of iodide transmembrane transport, in Thyroid Gland, Cell Line, Tumor (PMID 22982218)
- [N-(oxo-5,6-dihydrophenanthridin-2-yl)-N,N-dimethylacetamide hydrochloride results in increased positive regulation of iodide transmembrane transport] which results in increased import of Iodine, in Thyroid Gland, Cell Line, Tumor (PMID 22982218)
- N-(oxo-5,6-dihydrophenanthridin-2-yl)-N,N-dimethylacetamide hydrochloride promotes the reaction [2,3,5-(triglutathion-S-yl)hydroquinone results in increased positive regulation of JNK cascade], in HL-60 Cells (PMID 22523229)
- [N-(oxo-5,6-dihydrophenanthridin-2-yl)-N,N-dimethylacetamide hydrochloride affects the susceptibility to Cisplatin] which results in increased positive regulation of mitochondrial membrane potential, in Kidney Tubules, Proximal, Epithelial Cells, Cell Line, Transformed (PMID 27722009)
- SIRT3 protein promotes the reaction [[N-(oxo-5,6-dihydrophenanthridin-2-yl)-N,N-dimethylacetamide hydrochloride affects the susceptibility to Cisplatin] which results in increased positive regulation of mitochondrial membrane potential], in Kidney Tubules, Proximal, Epithelial Cells, Cell Line, Transformed (PMID 27722009)
- N-(oxo-5,6-dihydrophenanthridin-2-yl)-N,N-dimethylacetamide hydrochloride inhibits the reaction [Hydrogen Peroxide results in increased positive regulation of NAD+ ADP-ribosyltransferase activity], in A549 Cells (PMID 15976037)
- N-(oxo-5,6-dihydrophenanthridin-2-yl)-N,N-dimethylacetamide hydrochloride inhibits the reaction [[Hydrogen Peroxide results in increased positive regulation of NAD+ ADP-ribosyltransferase activity] which results in increased chemical synthesis of Poly Adenosine Diphosphate Ribose], in A549 Cells (PMID 15976037)
- N-(oxo-5,6-dihydrophenanthridin-2-yl)-N,N-dimethylacetamide hydrochloride inhibits the reaction [Methylnitronitrosoguanidine results in increased positive regulation of NAD+ ADP-ribosyltransferase activity], in HeLa Cells (PMID 17828454)
- N-(oxo-5,6-dihydrophenanthridin-2-yl)-N,N-dimethylacetamide hydrochloride inhibits the reaction [Methylnitronitrosoguanidine results in increased positive regulation of NAD+ ADP-ribosyltransferase activity], in A549 Cells (PMID 17643414)
- U 0126 inhibits the reaction [N-(oxo-5,6-dihydrophenanthridin-2-yl)-N,N-dimethylacetamide hydrochloride inhibits the reaction [Methylnitronitrosoguanidine results in increased positive regulation of NAD+ ADP-ribosyltransferase activity]], in HeLa Cells (PMID 17828454)
- ERCC6 gene mutant form promotes the reaction [N-(oxo-5,6-dihydrophenanthridin-2-yl)-N,N-dimethylacetamide hydrochloride results in increased positive regulation of NAD metabolic process], in Fibroblasts, Cell Line, Transformed (PMID 25440059)
- N-(oxo-5,6-dihydrophenanthridin-2-yl)-N,N-dimethylacetamide hydrochloride inhibits the reaction [Hydrogen Peroxide results in increased positive regulation of NAD metabolic process], in Endothelial Progenitor Cells, Cells, Cultured (PMID 30139380)
- N-(oxo-5,6-dihydrophenanthridin-2-yl)-N,N-dimethylacetamide hydrochloride inhibits the reaction [Hydrogen Peroxide results in increased positive regulation of NAD metabolic process], in Human Umbilical Vein Endothelial Cells (PMID 18239155)
- N-(oxo-5,6-dihydrophenanthridin-2-yl)-N,N-dimethylacetamide hydrochloride inhibits the reaction [[Hydrogen Peroxide results in increased positive regulation of NAD metabolic process] which results in decreased abundance of NAD], in Endothelial Progenitor Cells, Cells, Cultured (PMID 30139380)
- N-(oxo-5,6-dihydrophenanthridin-2-yl)-N,N-dimethylacetamide hydrochloride inhibits the reaction [[Hydrogen Peroxide results in increased positive regulation of NAD metabolic process] which results in decreased abundance of NAD], in Human Umbilical Vein Endothelial Cells (PMID 18239155)
- N-(oxo-5,6-dihydrophenanthridin-2-yl)-N,N-dimethylacetamide hydrochloride inhibits the reaction [Peroxynitrous Acid results in increased positive regulation of NAD metabolic process], in Human Umbilical Vein Endothelial Cells (PMID 18239155)
- N-(oxo-5,6-dihydrophenanthridin-2-yl)-N,N-dimethylacetamide hydrochloride inhibits the reaction [[Peroxynitrous Acid results in increased positive regulation of NAD metabolic process] which results in decreased abundance of NAD], in Human Umbilical Vein Endothelial Cells (PMID 18239155)
- N-(oxo-5,6-dihydrophenanthridin-2-yl)-N,N-dimethylacetamide hydrochloride results in increased positive regulation of NAD metabolic process, in Fibroblasts, Cell Line, Transformed (PMID 25440059)
- N-(oxo-5,6-dihydrophenanthridin-2-yl)-N,N-dimethylacetamide hydrochloride results in increased positive regulation of necrotic cell death, in Pancreas, Cell Line, Tumor (PMID 31692907)
- N-(oxo-5,6-dihydrophenanthridin-2-yl)-N,N-dimethylacetamide hydrochloride inhibits the reaction [[TNF protein co-treated with IL1B protein] results in increased positive regulation of NF-kappaB transcription factor activity], in A549 Cells (PMID 15976037)
- N-(oxo-5,6-dihydrophenanthridin-2-yl)-N,N-dimethylacetamide hydrochloride inhibits the reaction [VEGFA protein results in increased positive regulation of p38MAPK cascade], in Human Umbilical Vein Endothelial Cells (PMID 18575783)
- N-(oxo-5,6-dihydrophenanthridin-2-yl)-N,N-dimethylacetamide hydrochloride promotes the reaction [2,3,5-(triglutathion-S-yl)hydroquinone results in increased positive regulation of p38MAPK cascade], in HL-60 Cells (PMID 22523229)
- N-(oxo-5,6-dihydrophenanthridin-2-yl)-N,N-dimethylacetamide hydrochloride inhibits the reaction [Adenosine Diphosphate results in increased positive regulation of platelet aggregation], in Plasma (PMID 25329809)
- N-(oxo-5,6-dihydrophenanthridin-2-yl)-N,N-dimethylacetamide hydrochloride inhibits the reaction [2,3,5-(triglutathion-S-yl)hydroquinone results in increased positive regulation of protein import into nucleus], in HL-60 Cells (PMID 22523229)
- N-(oxo-5,6-dihydrophenanthridin-2-yl)-N,N-dimethylacetamide hydrochloride inhibits the reaction [[2,3,5-(triglutathion-S-yl)hydroquinone results in increased positive regulation of protein import into nucleus] which affects the localization of AIFM1 protein], in HL-60 Cells (PMID 22523229)
- [N-(oxo-5,6-dihydrophenanthridin-2-yl)-N,N-dimethylacetamide hydrochloride results in increased response to bacterium] which results in increased positive regulation of protein import into nucleus, in Caco-2 Cells (PMID 20204057)
- [[N-(oxo-5,6-dihydrophenanthridin-2-yl)-N,N-dimethylacetamide hydrochloride results in increased response to bacterium] which results in increased positive regulation of protein import into nucleus] which affects the localization of RELA protein, in Caco-2 Cells (PMID 20204057)
- N-(oxo-5,6-dihydrophenanthridin-2-yl)-N,N-dimethylacetamide hydrochloride inhibits the reaction [bafilomycin A1 results in increased positive regulation of reactive oxygen species biosynthetic process], in Neural Stem Cells, Cell Line, Tumor, Mitochondria (PMID 30229906)
- N-(oxo-5,6-dihydrophenanthridin-2-yl)-N,N-dimethylacetamide hydrochloride inhibits the reaction [Chromones analog results in increased positive regulation of reactive oxygen species biosynthetic process], in Hep G2 Cells (PMID 22583868)
- N-(oxo-5,6-dihydrophenanthridin-2-yl)-N,N-dimethylacetamide hydrochloride inhibits the reaction [Hydrogen Peroxide results in increased positive regulation of reactive oxygen species biosynthetic process], in Neural Stem Cells, Cell Line, Tumor, Mitochondria (PMID 30229906)
- N-(oxo-5,6-dihydrophenanthridin-2-yl)-N,N-dimethylacetamide hydrochloride inhibits the reaction [N-acetylsphingosine results in increased positive regulation of reactive oxygen species biosynthetic process], in Neural Stem Cells, Cell Line, Tumor (PMID 24420784)
- N-(oxo-5,6-dihydrophenanthridin-2-yl)-N,N-dimethylacetamide hydrochloride inhibits the reaction [2,3,5-(triglutathion-S-yl)hydroquinone results in increased positive regulation of release of cytochrome c from mitochondria], in HL-60 Cells (PMID 22523229)
- N-(oxo-5,6-dihydrophenanthridin-2-yl)-N,N-dimethylacetamide hydrochloride inhibits the reaction [Methylnitronitrosoguanidine results in increased positive regulation of release of cytochrome c from mitochondria], in HeLa Cells (PMID 17828454)
- U 0126 inhibits the reaction [N-(oxo-5,6-dihydrophenanthridin-2-yl)-N,N-dimethylacetamide hydrochloride inhibits the reaction [Methylnitronitrosoguanidine results in increased positive regulation of release of cytochrome c from mitochondria]], in HeLa Cells (PMID 17828454)
- N-(oxo-5,6-dihydrophenanthridin-2-yl)-N,N-dimethylacetamide hydrochloride results in decreased positive regulation of response to DNA damage stimulus (PMID 25440059)
- N-(oxo-5,6-dihydrophenanthridin-2-yl)-N,N-dimethylacetamide hydrochloride inhibits the reaction [bafilomycin A1 results in increased positive regulation of sequestering of zinc ion], in Neural Stem Cells, Cell Line, Tumor, Mitochondria (PMID 30229906)
- N-(oxo-5,6-dihydrophenanthridin-2-yl)-N,N-dimethylacetamide hydrochloride inhibits the reaction [Hydrogen Peroxide results in increased positive regulation of sequestering of zinc ion], in Neural Stem Cells, Cell Line, Tumor, Mitochondria (PMID 30229906)
- [N-(oxo-5,6-dihydrophenanthridin-2-yl)-N,N-dimethylacetamide hydrochloride co-treated with PLAT protein] inhibits the reaction [[Oxygen deficiency co-treated with Blood Glucose deficiency] results in increased positive regulation of vasoconstriction], in Middle Cerebral Artery (PMID 29651748)
- N-(oxo-5,6-dihydrophenanthridin-2-yl)-N,N-dimethylacetamide hydrochloride inhibits the reaction [Methylnitronitrosoguanidine results in increased protein localization to mitochondrion], in HeLa Cells (PMID 17828454)
- N-(oxo-5,6-dihydrophenanthridin-2-yl)-N,N-dimethylacetamide hydrochloride inhibits the reaction [[Methylnitronitrosoguanidine results in increased protein localization to mitochondrion] which affects the localization of BAX protein], in HeLa Cells (PMID 17828454)
- U 0126 inhibits the reaction [N-(oxo-5,6-dihydrophenanthridin-2-yl)-N,N-dimethylacetamide hydrochloride inhibits the reaction [Methylnitronitrosoguanidine results in increased protein localization to mitochondrion]], in HeLa Cells (PMID 17828454)
- U 0126 inhibits the reaction [N-(oxo-5,6-dihydrophenanthridin-2-yl)-N,N-dimethylacetamide hydrochloride inhibits the reaction [[Methylnitronitrosoguanidine results in increased protein localization to mitochondrion] which affects the localization of BAX protein]], in HeLa Cells (PMID 17828454)
- N-(oxo-5,6-dihydrophenanthridin-2-yl)-N,N-dimethylacetamide hydrochloride results in increased protein modification process, in Mammary Glands, Human, Cell Line, Tumor (PMID 28209915)
- N-(oxo-5,6-dihydrophenanthridin-2-yl)-N,N-dimethylacetamide hydrochloride results in increased protein modification process, in A549 Cells (PMID 28209915)
- N-(oxo-5,6-dihydrophenanthridin-2-yl)-N,N-dimethylacetamide hydrochloride results in increased protein modification process, in Pancreas, Cell Line, Tumor (PMID 28209915)
- N-(oxo-5,6-dihydrophenanthridin-2-yl)-N,N-dimethylacetamide hydrochloride results in increased protein modification process, in Astrocytes, Cell Line, Tumor (PMID 28209915)
- [N-(oxo-5,6-dihydrophenanthridin-2-yl)-N,N-dimethylacetamide hydrochloride results in increased protein modification process] which results in increased metabolism of KIF18A protein, in Mammary Glands, Human, Cell Line, Tumor (PMID 28209915)
- [N-(oxo-5,6-dihydrophenanthridin-2-yl)-N,N-dimethylacetamide hydrochloride results in increased protein modification process] which results in increased metabolism of KIF18A protein, in A549 Cells (PMID 28209915)
- [N-(oxo-5,6-dihydrophenanthridin-2-yl)-N,N-dimethylacetamide hydrochloride results in increased protein modification process] which results in increased metabolism of KIF18A protein, in Pancreas, Cell Line, Tumor (PMID 28209915)
- [N-(oxo-5,6-dihydrophenanthridin-2-yl)-N,N-dimethylacetamide hydrochloride results in increased protein modification process] which results in increased metabolism of KIF18A protein, in Astrocytes, Cell Line, Tumor (PMID 28209915)
- [N-(oxo-5,6-dihydrophenanthridin-2-yl)-N,N-dimethylacetamide hydrochloride results in increased protein modification process] which results in increased metabolism of KIFC1 protein, in Mammary Glands, Human, Cell Line, Tumor (PMID 28209915)
- [N-(oxo-5,6-dihydrophenanthridin-2-yl)-N,N-dimethylacetamide hydrochloride results in increased protein modification process] which results in increased metabolism of KIFC1 protein, in A549 Cells (PMID 28209915)
- [N-(oxo-5,6-dihydrophenanthridin-2-yl)-N,N-dimethylacetamide hydrochloride results in increased protein modification process] which results in increased metabolism of KIFC1 protein, in Pancreas, Cell Line, Tumor (PMID 28209915)
- [N-(oxo-5,6-dihydrophenanthridin-2-yl)-N,N-dimethylacetamide hydrochloride results in increased protein modification process] which results in increased metabolism of KIFC1 protein, in Astrocytes, Cell Line, Tumor (PMID 28209915)
- [N-(oxo-5,6-dihydrophenanthridin-2-yl)-N,N-dimethylacetamide hydrochloride results in increased protein modification process] which results in increased metabolism of NUMA1 protein, in Mammary Glands, Human, Cell Line, Tumor (PMID 28209915)
- [N-(oxo-5,6-dihydrophenanthridin-2-yl)-N,N-dimethylacetamide hydrochloride results in increased protein modification process] which results in increased metabolism of NUMA1 protein, in A549 Cells (PMID 28209915)
- [N-(oxo-5,6-dihydrophenanthridin-2-yl)-N,N-dimethylacetamide hydrochloride results in increased protein modification process] which results in increased metabolism of NUMA1 protein, in Pancreas, Cell Line, Tumor (PMID 28209915)
- [N-(oxo-5,6-dihydrophenanthridin-2-yl)-N,N-dimethylacetamide hydrochloride results in increased protein modification process] which results in increased metabolism of NUMA1 protein, in Astrocytes, Cell Line, Tumor (PMID 28209915)
- [N-(oxo-5,6-dihydrophenanthridin-2-yl)-N,N-dimethylacetamide hydrochloride results in increased protein modification process] which results in increased metabolism of PARP1 protein, in Mammary Glands, Human, Cell Line, Tumor (PMID 28209915)
- [N-(oxo-5,6-dihydrophenanthridin-2-yl)-N,N-dimethylacetamide hydrochloride results in increased protein modification process] which results in increased metabolism of TNKS protein, in Mammary Glands, Human, Cell Line, Tumor (PMID 28209915)
- [N-(oxo-5,6-dihydrophenanthridin-2-yl)-N,N-dimethylacetamide hydrochloride results in increased protein modification process] which results in increased metabolism of TNKS protein, in A549 Cells (PMID 28209915)
- [N-(oxo-5,6-dihydrophenanthridin-2-yl)-N,N-dimethylacetamide hydrochloride results in increased protein modification process] which results in increased metabolism of TNKS protein, in Astrocytes, Cell Line, Tumor (PMID 28209915)
- [[Cisplatin co-treated with N-(oxo-5,6-dihydrophenanthridin-2-yl)-N,N-dimethylacetamide hydrochloride] results in decreased activity of PARP1 protein] which results in decreased protein poly-ADP-ribosylation, in A549 Cells (PMID 23410825)
- [Cisplatin co-treated with N-(oxo-5,6-dihydrophenanthridin-2-yl)-N,N-dimethylacetamide hydrochloride] results in decreased protein poly-ADP-ribosylation, in A549 Cells (PMID 23410825)
- N-(oxo-5,6-dihydrophenanthridin-2-yl)-N,N-dimethylacetamide hydrochloride inhibits the reaction [2,3,5-(triglutathion-S-yl)hydroquinone results in increased protein poly-ADP-ribosylation], in HL-60 Cells (PMID 22523229)
- N-(oxo-5,6-dihydrophenanthridin-2-yl)-N,N-dimethylacetamide hydrochloride inhibits the reaction [Camptothecin results in increased protein poly-ADP-ribosylation], in Mouth Mucosa, Cell Line, Tumor (PMID 23376119)
- N-(oxo-5,6-dihydrophenanthridin-2-yl)-N,N-dimethylacetamide hydrochloride inhibits the reaction [[Cisplatin results in increased activity of PARP1 protein] which results in increased protein poly-ADP-ribosylation], in HT29 Cells (PMID 18468580)
- N-(oxo-5,6-dihydrophenanthridin-2-yl)-N,N-dimethylacetamide hydrochloride inhibits the reaction [Cisplatin results in increased protein poly-ADP-ribosylation], in HT29 Cells (PMID 18468580)
- N-(oxo-5,6-dihydrophenanthridin-2-yl)-N,N-dimethylacetamide hydrochloride inhibits the reaction [Formaldehyde affects protein poly-ADP-ribosylation], in HeLa Cells (PMID 22479348)
- N-(oxo-5,6-dihydrophenanthridin-2-yl)-N,N-dimethylacetamide hydrochloride inhibits the reaction [Hydrogen Peroxide results in increased protein poly-ADP-ribosylation], in Endothelial Progenitor Cells, Cells, Cultured (PMID 30139380)
- N-(oxo-5,6-dihydrophenanthridin-2-yl)-N,N-dimethylacetamide hydrochloride inhibits the reaction [Hydrogen Peroxide results in increased protein poly-ADP-ribosylation], in HEK293 Cells (PMID 28001384)
- N-(oxo-5,6-dihydrophenanthridin-2-yl)-N,N-dimethylacetamide hydrochloride inhibits the reaction [Methylnitronitrosoguanidine results in increased protein poly-ADP-ribosylation], in HeLa Cells (PMID 17828454)
- N-(oxo-5,6-dihydrophenanthridin-2-yl)-N,N-dimethylacetamide hydrochloride inhibits the reaction [[[NAD co-treated with Oleic Acid] results in increased activity of PARP1 protein] which results in increased protein poly-ADP-ribosylation], in Hep G2 Cells (PMID 25536389)
- N-(oxo-5,6-dihydrophenanthridin-2-yl)-N,N-dimethylacetamide hydrochloride inhibits the reaction [[NAD co-treated with Oleic Acid] results in increased protein poly-ADP-ribosylation], in Hep G2 Cells (PMID 25536389)
- N-(oxo-5,6-dihydrophenanthridin-2-yl)-N,N-dimethylacetamide hydrochloride inhibits the reaction [[Oleic Acid results in increased activity of PARP1 protein] which results in increased protein poly-ADP-ribosylation], in Hep G2 Cells (PMID 25536389)
- N-(oxo-5,6-dihydrophenanthridin-2-yl)-N,N-dimethylacetamide hydrochloride inhibits the reaction [Oleic Acid results in increased protein poly-ADP-ribosylation], in Hep G2 Cells (PMID 25536389)
- N-(oxo-5,6-dihydrophenanthridin-2-yl)-N,N-dimethylacetamide hydrochloride inhibits the reaction [Paclitaxel results in increased protein poly-ADP-ribosylation], in Urinary Bladder, Cell Line, Tumor, Cell Nucleus (PMID 19426673)
- N-(oxo-5,6-dihydrophenanthridin-2-yl)-N,N-dimethylacetamide hydrochloride inhibits the reaction [Topotecan results in increased protein poly-ADP-ribosylation], in MCF-7 Cells (PMID 23376119)
- N-(oxo-5,6-dihydrophenanthridin-2-yl)-N,N-dimethylacetamide hydrochloride inhibits the reaction [Topotecan results in increased protein poly-ADP-ribosylation], in Mouth Mucosa, Cell Line, Tumor (PMID 23376119)
- [N-(oxo-5,6-dihydrophenanthridin-2-yl)-N,N-dimethylacetamide hydrochloride results in decreased activity of PARP1 protein] which results in decreased protein poly-ADP-ribosylation, in HeLa Cells (PMID 31303961)
- [N-(oxo-5,6-dihydrophenanthridin-2-yl)-N,N-dimethylacetamide hydrochloride results in decreased activity of PARP1 protein] which results in decreased protein poly-ADP-ribosylation, in Cervix Uteri, Cell Line, Transformed (PMID 31303961)
- [N-(oxo-5,6-dihydrophenanthridin-2-yl)-N,N-dimethylacetamide hydrochloride results in decreased activity of PARP1 protein] which results in decreased protein poly-ADP-ribosylation, in A549 Cells (PMID 23410825)
- N-(oxo-5,6-dihydrophenanthridin-2-yl)-N,N-dimethylacetamide hydrochloride results in decreased protein poly-ADP-ribosylation, in Hep G2 Cells (PMID 29317476)
- N-(oxo-5,6-dihydrophenanthridin-2-yl)-N,N-dimethylacetamide hydrochloride results in decreased protein poly-ADP-ribosylation, in HeLa Cells (PMID 31303961)
- N-(oxo-5,6-dihydrophenanthridin-2-yl)-N,N-dimethylacetamide hydrochloride results in decreased protein poly-ADP-ribosylation, in Cervix Uteri, Cell Line, Transformed (PMID 31303961)
- N-(oxo-5,6-dihydrophenanthridin-2-yl)-N,N-dimethylacetamide hydrochloride results in decreased protein poly-ADP-ribosylation, in A549 Cells (PMID 23410825)
- N-(oxo-5,6-dihydrophenanthridin-2-yl)-N,N-dimethylacetamide hydrochloride results in decreased protein poly-ADP-ribosylation, in Lung, Tumor Cells, Cultured (PMID 24897387)
- N-(oxo-5,6-dihydrophenanthridin-2-yl)-N,N-dimethylacetamide hydrochloride results in decreased protein poly-ADP-ribosylation, in MCF-7 Cells (PMID 23376119)
- N-(oxo-5,6-dihydrophenanthridin-2-yl)-N,N-dimethylacetamide hydrochloride results in decreased protein poly-ADP-ribosylation, in Mouth Mucosa, Cell Line, Tumor (PMID 23376119)
- [N-(oxo-5,6-dihydrophenanthridin-2-yl)-N,N-dimethylacetamide hydrochloride results in decreased response to bacterium] which results in decreased protein poly-ADP-ribosylation, in Stomach, Cell Line, Tumor (PMID 20634404)
- N-(oxo-5,6-dihydrophenanthridin-2-yl)-N,N-dimethylacetamide hydrochloride results in increased protein poly-ADP-ribosylation, in Endothelial Progenitor Cells, Cells, Cultured (PMID 30139380)
- [Verapamil co-treated with N-(oxo-5,6-dihydrophenanthridin-2-yl)-N,N-dimethylacetamide hydrochloride] results in increased regulation of cellular response to drug, in Urinary Bladder, Cell Line, Tumor (PMID 19426673)
- [[Verapamil co-treated with N-(oxo-5,6-dihydrophenanthridin-2-yl)-N,N-dimethylacetamide hydrochloride] results in increased regulation of cellular response to drug] which results in increased import of Paclitaxel, in Urinary Bladder, Cell Line, Tumor (PMID 19426673)
- N-(oxo-5,6-dihydrophenanthridin-2-yl)-N,N-dimethylacetamide hydrochloride affects regulation of mitochondrial membrane potential, in Lung, Tumor Cells, Cultured (PMID 24897387)
- [N-(oxo-5,6-dihydrophenanthridin-2-yl)-N,N-dimethylacetamide hydrochloride co-treated with TNFSF10 protein] results in increased regulation of mitochondrial membrane potential, in Astrocytes, Cell Line, Tumor (PMID 25531448)
- N-(oxo-5,6-dihydrophenanthridin-2-yl)-N,N-dimethylacetamide hydrochloride affects regulation of triglyceride metabolic process, in Hep G2 Cells (PMID 29317476)
- [N-(oxo-5,6-dihydrophenanthridin-2-yl)-N,N-dimethylacetamide hydrochloride affects regulation of triglyceride metabolic process] which results in decreased abundance of Triglycerides, in Hep G2 Cells (PMID 29317476)
- N-(oxo-5,6-dihydrophenanthridin-2-yl)-N,N-dimethylacetamide hydrochloride inhibits the reaction [Paclitaxel results in increased release of cytochrome c from mitochondria], in Urinary Bladder, Cell Line, Tumor (PMID 19426673)
- N-(oxo-5,6-dihydrophenanthridin-2-yl)-N,N-dimethylacetamide hydrochloride inhibits the reaction [Paclitaxel results in increased release of cytochrome c from mitochondria], in HeLa Cells (PMID 19426673)
- N-(oxo-5,6-dihydrophenanthridin-2-yl)-N,N-dimethylacetamide hydrochloride results in increased release of cytochrome c from mitochondria, in Lung, Tumor Cells, Cultured, Cytoplasm (PMID 24897387)
- [Cisplatin affects response to antineoplastic agent] which affects the susceptibility to N-(oxo-5,6-dihydrophenanthridin-2-yl)-N,N-dimethylacetamide hydrochloride, in Mammary Glands, Human, Cell Line, Tumor (PMID 20798217)
- [Gemcitabine affects response to antineoplastic agent] which affects the susceptibility to N-(oxo-5,6-dihydrophenanthridin-2-yl)-N,N-dimethylacetamide hydrochloride, in Mammary Glands, Human, Cell Line, Tumor (PMID 20798217)
- [Melphalan results in decreased response to antineoplastic agent] which results in decreased susceptibility to N-(oxo-5,6-dihydrophenanthridin-2-yl)-N,N-dimethylacetamide hydrochloride, in Myeloid Progenitor Cells, Cell Line, Tumor (PMID 25351371)
- N-(oxo-5,6-dihydrophenanthridin-2-yl)-N,N-dimethylacetamide hydrochloride affects response to antineoplastic agent, in Mammary Glands, Human, Cell Line, Tumor (PMID 20798217)
- [N-(oxo-5,6-dihydrophenanthridin-2-yl)-N,N-dimethylacetamide hydrochloride affects response to antineoplastic agent] which affects the susceptibility to Cisplatin, in Mammary Glands, Human, Cell Line, Tumor (PMID 20798217)
- [N-(oxo-5,6-dihydrophenanthridin-2-yl)-N,N-dimethylacetamide hydrochloride affects response to antineoplastic agent] which affects the susceptibility to Gemcitabine, in Mammary Glands, Human, Cell Line, Tumor (PMID 20798217)
- N-(oxo-5,6-dihydrophenanthridin-2-yl)-N,N-dimethylacetamide hydrochloride results in increased response to antineoplastic agent, in Myeloid Progenitor Cells, Cell Line, Tumor (PMID 24928009)
- N-(oxo-5,6-dihydrophenanthridin-2-yl)-N,N-dimethylacetamide hydrochloride results in increased response to antineoplastic agent, in Hep G2 Cells (PMID 26223923)
- N-(oxo-5,6-dihydrophenanthridin-2-yl)-N,N-dimethylacetamide hydrochloride results in increased response to antineoplastic agent, in HeLa Cells (PMID 22293659)
- N-(oxo-5,6-dihydrophenanthridin-2-yl)-N,N-dimethylacetamide hydrochloride results in increased response to antineoplastic agent, in Mouth, Cell Line, Tumor (PMID 29416738)
- N-(oxo-5,6-dihydrophenanthridin-2-yl)-N,N-dimethylacetamide hydrochloride results in increased response to antineoplastic agent, in MCF-7 Cells (PMID 23376119)
- [N-(oxo-5,6-dihydrophenanthridin-2-yl)-N,N-dimethylacetamide hydrochloride results in increased response to antineoplastic agent] which results in increased susceptibility to Doxorubicin, in HeLa Cells (PMID 22293659)
- [N-(oxo-5,6-dihydrophenanthridin-2-yl)-N,N-dimethylacetamide hydrochloride results in increased response to antineoplastic agent] which results in increased susceptibility to eprenetapopt, in Mouth, Cell Line, Tumor (PMID 29416738)
- [N-(oxo-5,6-dihydrophenanthridin-2-yl)-N,N-dimethylacetamide hydrochloride results in increased response to antineoplastic agent] which results in increased susceptibility to Melphalan, in Myeloid Progenitor Cells, Cell Line, Tumor (PMID 24928009)
- [N-(oxo-5,6-dihydrophenanthridin-2-yl)-N,N-dimethylacetamide hydrochloride results in increased response to antineoplastic agent] which results in increased susceptibility to Topotecan, in MCF-7 Cells (PMID 23376119)
- [N-(oxo-5,6-dihydrophenanthridin-2-yl)-N,N-dimethylacetamide hydrochloride results in increased response to antineoplastic agent] which results in increased susceptibility to Vorinostat, in Hep G2 Cells (PMID 26223923)
- [Vorinostat results in increased response to antineoplastic agent] which results in increased susceptibility to N-(oxo-5,6-dihydrophenanthridin-2-yl)-N,N-dimethylacetamide hydrochloride, in Hep G2 Cells (PMID 26223923)
- N-(oxo-5,6-dihydrophenanthridin-2-yl)-N,N-dimethylacetamide hydrochloride results in decreased response to bacterium, in Stomach, Cell Line, Tumor (PMID 20634404)
- N-(oxo-5,6-dihydrophenanthridin-2-yl)-N,N-dimethylacetamide hydrochloride results in increased response to bacterium, in Caco-2 Cells (PMID 20204057)
- [N-(oxo-5,6-dihydrophenanthridin-2-yl)-N,N-dimethylacetamide hydrochloride results in increased response to bacterium] which results in increased degradation of NFKBIA protein, in Caco-2 Cells (PMID 20204057)
- [N-(oxo-5,6-dihydrophenanthridin-2-yl)-N,N-dimethylacetamide hydrochloride results in increased response to bacterium] which results in increased expression of IL6 mRNA, in Caco-2 Cells (PMID 20204057)
- [N-(oxo-5,6-dihydrophenanthridin-2-yl)-N,N-dimethylacetamide hydrochloride results in increased response to bacterium] which results in increased phosphorylation of MAPK1 protein, in Caco-2 Cells (PMID 20204057)
- [N-(oxo-5,6-dihydrophenanthridin-2-yl)-N,N-dimethylacetamide hydrochloride results in increased response to bacterium] which results in increased phosphorylation of MAPK3 protein, in Caco-2 Cells (PMID 20204057)
- [N-(oxo-5,6-dihydrophenanthridin-2-yl)-N,N-dimethylacetamide hydrochloride results in increased response to bacterium] which results in increased secretion of IL6 protein, in Caco-2 Cells (PMID 20204057)
- N-(oxo-5,6-dihydrophenanthridin-2-yl)-N,N-dimethylacetamide hydrochloride results in increased response to cisplatin, in Hep G2 Cells (PMID 18695907)
- N-(oxo-5,6-dihydrophenanthridin-2-yl)-N,N-dimethylacetamide hydrochloride inhibits the reaction [[Glucose co-treated with Oxygen deficiency] results in decreased wound healing, spreading of cells], in Human Umbilical Vein Endothelial Cells (PMID 27288104)
- N-(oxo-5,6-dihydrophenanthridin-2-yl)-N,N-dimethylacetamide hydrochloride promotes the reaction [Cisplatin results in decreased wound healing, spreading of cells], in HeLa Cells (PMID 31303961)
- N-(oxo-5,6-dihydrophenanthridin-2-yl)-N,N-dimethylacetamide hydrochloride promotes the reaction [Cisplatin results in decreased wound healing, spreading of cells], in Cervix Uteri, Cell Line, Transformed (PMID 31303961)
- N-(oxo-5,6-dihydrophenanthridin-2-yl)-N,N-dimethylacetamide hydrochloride results in decreased wound healing, spreading of cells, in HeLa Cells (PMID 31303961)
- N-(oxo-5,6-dihydrophenanthridin-2-yl)-N,N-dimethylacetamide hydrochloride results in decreased wound healing, spreading of cells, in Cervix Uteri, Cell Line, Transformed (PMID 31303961)
- N-(oxo-5,6-dihydrophenanthridin-2-yl)-N,N-dimethylacetamide hydrochloride results in decreased wound healing, spreading of cells, in Lung, Tumor Cells, Cultured (PMID 24897387)
- N-(oxo-5,6-dihydrophenanthridin-2-yl)-N,N-dimethylacetamide hydrochloride results in increased wound healing, spreading of cells, in Keratinocytes, Cells, Cultured (PMID 25014793)
